Regulated entity: NREP
Type: protein
Organism: Homo sapiens
Identifier: Q16612
Protein name: Neuronal regeneration-related protein

Curated causal relations that act on it:
1. PRKCE (Protein kinase C epsilon type) destabilizes NREP by phosphorylation at Ser59 (LGSSELRsPRISYLH).
  Evidence (PMID 16229809; Homo sapiens, U-118MG cell; done): Site-directed mutagenesis of S59A retarded P311 degradation and induced glioma cell motility. In contrast, S59D mutation resulted in the rapid degradation of P311 and reduced glioma cell migration.Taken together, our results show that the serine phosphorylation of P311 is dependent on the function of both PKCε and PKCz.
2. PRKCZ (Protein kinase C zeta type) destabilizes NREP by phosphorylation at Ser59 (LGSSELRsPRISYLH).
  Evidence (PMID 16229809; Homo sapiens, U-118MG cell; done): Site-directed mutagenesis of S59A retarded P311 degradation and induced glioma cell motility. In contrast, S59D mutation resulted in the rapid degradation of P311 and reduced glioma cell migration.Taken together, our results show that the serine phosphorylation of P311 is dependent on the function of both PKCε and PKCz.